# Glycine Biosynthesis (SMP0000828, PW000808)

Organism: Escherichia coli
Category: Metabolite Pathway / Metabolic

## Reactions
1. Transport: Hydrogen Ion [Periplasmic Space] + L-Serine [Periplasmic Space] => Hydrogen Ion [Cytosol] + L-Serine [Cytosol]; transporter: Threonine/serine transporter tdcC (tdcC)
2. Transport: Sodium [Periplasmic Space] + L-Serine [Periplasmic Space] => Sodium [Cytosol] + L-Serine [Cytosol]; transporter: Serine/threonine transporter sstT (sstT)
3. Transport: Hydrogen Ion [Periplasmic Space] + L-Serine [Periplasmic Space] => Hydrogen Ion [Cytosol] + L-Serine [Cytosol]; transporter: Serine transporter (sdaC)
4. Tetrahydrofolic acid + L-Serine <=> 5,10-Methylene-THF + Water + Glycine; catalyst: Serine hydroxymethyltransferase (glyA); EC 2.1.2.1

## Proteins
Serine transporter (sdaC, P0AAD6); Serine hydroxymethyltransferase (glyA, P0A825); Threonine/serine transporter tdcC (tdcC, B1XGT1); Serine/threonine transporter sstT (sstT, P0AGE5)

## Metabolites
5,10-Methylene-THF; Glycine; Hydrogen Ion; L-Serine; Sodium; Tetrahydrofolic acid; Water

## Description
Glycine biosynthesis is dependent on L-serine. L-serine is enters the cell through transporters (serine / threonine:H+ symporter TdcC, serine/threonine: Na symporter , serine:H+ symporter SdaC) and then proceeds through reversible reaction with a tetrahydrofolic acid through a serine hydroxymethyltransferase enzyme in order to produce glycine, 5,10-methylene tetrahydrofolate and water. 5,10-methylene tetrahydrofolate is a major source of one-carbon units used in other metabolic pathways.

## References
PMID 25988590, PMID 18245285, PMID 11206551, PMID 11258796, PMID 6300791, PMID 9205837, PMID 9278503, PMID 8026499, PMID 16738553